Equation: oroxylin A 7-O-beta-D-glucuronate + H2O = oroxylin A + D-glucuronate + H(+)
Left side:
- oroxylin A 7-O-beta-D-glucuronate [oroxylin A 7-O-β-D-glucuronate]: CHEBI:61674; formula C22H19O11, charge -1; SMILES COc1c(O[C@@H]2O[C@H](C(=O)[O-])[C@@H](O)[C@H](O)[C@H]2O)cc2oc(-c3ccccc3)cc(=O)c2c1O
- H2O [water]: CHEBI:15377; formula H2O, charge 0; SMILES O
Right side:
- oroxylin A [oroxylin A(1−)]: CHEBI:77939; formula C16H11O5, charge -1; SMILES COc1c([O-])cc2oc(-c3ccccc3)cc(=O)c2c1O
- D-glucuronate [D-glucopyranuronate]: CHEBI:58720; formula C6H9O7, charge -1; SMILES O=C([O-])[C@H]1OC(O)[C@H](O)[C@@H](O)[C@@H]1O
- H(+) [hydron]: CHEBI:15378; formula H, charge 1; SMILES [H+]
Reaction SMILES (left to right): COC1=C(\O)C2=C(\C=C/1O[C@@H]1O[C@H](C(=O)[O-])[C@@H](O)[C@H](O)[C@H]1O)OC(C1=CC=CC=C1)=CC2=O.[H]O[H]>>COC1=C([O-])/C=C2/OC(C3=CC=CC=C3)=CC(=O)/C2=C\1O.O=C([O-])[C@H]1OC(O)[C@H](O)[C@@H](O)[C@@H]1O.[H+]
Status: approved, chemically balanced.
Specific form of: a beta-D-glucuronoside + H2O = D-glucuronate + an alcohol (RHEA:17633)

Literature: PMID:8593473, PMID:10858442

Enzyme classification: EC 3.2.1.167, baicalin-beta-D-glucuronidase
Gene Ontology function: GO:0004566 beta-glucuronidase activity
Cross-references: MetaCyc RXN-14111; KEGG R09533
Rhea entry RHEA:30475.
